hanpo-GEM: Folate biosynthesis
Organism: Ogataea polymorpha
12 reactions and 9 genes.

1. 4-amino-4-deoxychorismate synthase (r_0066), EC 2.6.1.85
   chorismate + L-glutamine -> 4-amino-4-deoxychorismate + L-glutamate  (cytoplasm)
   Genes: Hanpo2_101109

2. dihydrofolate synthase (r_0346), EC 6.3.2.12
   7,8-dihydropteroate + ATP + L-glutamate -> ADP + dihydrofolic acid + H+ + phosphate  (cytoplasm)
   Genes: Hanpo2_97329
   Evidence: PMID 11731153

3. dihydrofolate reductase (r_0344), EC 1.5.1.3
   dihydrofolic acid + H+ + NADPH -> NADP(+) + THF  (cytoplasm)
   Genes: Hanpo2_7518

4. tetrahydrofolate:L-glutamate gamma-ligase (ADP-forming) (r_1031), EC 6.3.2.17
   ATP + L-glutamate + THF <-> 5,6,7,8-tetrahydrofolyl-L-glutamic acid + ADP + H+ + phosphate  (cytoplasm)
   Genes: Hanpo2_16629 or OLD_rhto_RHTO_03440
   Evidence: PMID 10799479, 21190580

5. dihydrofolate reductase (r_0345), EC 1.5.1.3
   dihydrofolic acid + H+ + NADPH -> NADP(+) + THF  (mitochondrion)
   Genes: Hanpo2_7518

6. dihydroneopterin aldolase (r_0347), EC 2.5.1.15, 2.7.6.3, 4.1.2.25
   7,8-dihydroneopterin -> 2-amino-6-(hydroxymethyl)-7,8-dihydropteridin-4-ol + glycolaldehyde  (mitochondrion)
   Genes: Hanpo2_38767

7. 2-amino-4-hydroxy-6-hydroxymethyldihydropteridine diphosphokinase (r_0017), EC 2.5.1.15, 2.7.6.3, 4.1.2.25
   2-amino-6-(hydroxymethyl)-7,8-dihydropteridin-4-ol + ATP -> (2-amino-4-hydroxy-7,8-dihydropteridin-6-yl)methyl trihydrogen diphosphate + AMP + H+  (mitochondrion)
   Genes: Hanpo2_38767

8. dihydropteroate synthase (r_0351), EC 2.5.1.15, 2.7.6.3, 4.1.2.25
   (2-amino-4-hydroxy-7,8-dihydropteridin-6-yl)methyl trihydrogen diphosphate + 4-aminobenzoate -> 7,8-dihydropteroate + diphosphate  (mitochondrion)
   Genes: Hanpo2_38767

9. dihydropteroate synthase (r_0350), EC 2.5.1.15, 2.7.6.3, 4.1.2.25
   2-amino-6-(hydroxymethyl)-7,8-dihydropteridin-4-ol + 4-aminobenzoate -> 7,8-dihydropteroate + H2O  (mitochondrion)
   Genes: Hanpo2_38767

10. GTP cyclohydrolase I (r_0524), EC 3.5.4.16
   GTP + H2O -> 7,8-dihydroneopterin 3'-triphosphate + formate + H+  (cytoplasm)
   Genes: Hanpo2_81595

11. alkaline phosphatase (dihydroneopterin) (r_0188), EC 3.1.3.1, 3.1.3.54, 3.1.7.6
   7,8-dihydroneopterin 3'-triphosphate + 3 H2O -> 7,8-dihydroneopterin + 2 H+ + 3 phosphate  (cytoplasm)
   Genes: Hanpo2_88971

12. GTP cyclohydrolase II (r_0525), EC 3.5.4.25
   GTP + 3 H2O -> 2,5-diamino-4-hydroxy-6-(5-phosphoribosylamino)pyrimidine + diphosphate + formate + 2 H+  (cytoplasm)
   Genes: Hanpo2_16289

Genes: Hanpo2_38767, Hanpo2_101109, Hanpo2_88971, Hanpo2_7518, Hanpo2_97329, Hanpo2_81595, Hanpo2_16289, Hanpo2_16629, OLD_rhto_RHTO_03440